Kinetic measurements of one enzymatic reaction
Bacillus subtilis: DNA-3-methyladenine glycosylase II (EC 3.2.2.21), yxlJ (P94378). Source: The Bacillus subtilis counterpart of the mammalian 3-methyladenine DNA glycosylase has hypoxanthine and 1,N6-ethenoadenine as preferred substrates (PMID 14729667).
  forward direction; rate law Michaelis-Menten; recombinant; pH 7.5, 37 °C; Km(Hypoxanthine containing DNA) 5e-09 ± 1e-09 M, kcat 0.0008833 ± 0.0006667 s^-1
Homo sapiens: DNA-3-methyladenine glycosylase II (EC 3.2.2.21), MPG (P29372). Source: The Bacillus subtilis counterpart of the mammalian 3-methyladenine DNA glycosylase has hypoxanthine and 1,N6-ethenoadenine as preferred substrates (PMID 14729667).
  forward direction; rate law Michaelis-Menten; recombinant; pH 7.5, 37 °C; kcat 8.333e-05 ± 3.333e-05 s^-1, Km(Hypoxanthine containing DNA) 5.3e-09 ± 6e-10 M

Reaction: H2O + Hypoxanthine containing DNA <-> DNA + Inosine (SABIO-RK)